Caption: Biosynthesis of terpenoids. The pathways have been conceptually separated into four modules, which is representative of the modularized method many metabolic engineers use to approach isoprenoid pathway engineering. Mevalonate (MVA) and methyl-D-erythritol phosphate (MEP) pathways lead to IPP (isopentenyl pyrophosphate) and DMAPP (dimethylallyl pyrophosphate) (module I). Additions of IPP produce higher-order prenyl phosphates (module II), dephosphorylation (often coincident with or followed by bond rearrangement and/or cyclisation) to form specialized terpenoid backbones (module III), chemical decorations, and other modifications to yield end products. Note that not all end products undergo decorations of the carbon skeleton.
Paper: Terpenoid Metabolic Engineering in Photosynthetic Microorganisms. Konstantinos Vavitsas, et al. Genes (Basel). 2018 Nov;9(11):520. PMC6266707, F1
Pathway figure: Biosynthesis of terpenoids
